Model for a postsynaptic FMRP signaling
Regulation of molecular pathways in the Fragile X Syndrome: insights into Autism Spectrum Disorders. Silvia De Rubeis, et al. J Neurodev Disord. 2011 Sep;3(3):257-269. PMC3167042, Fig. 1

Model for a postsynaptic FMRP signaling. At synapses, FMRP translational control is released upon TrkB tyrosin kinase signaling activated by BDNF (Napoli et al. ) and/or group I mGluRs cascade activated by DHPG (Napoli et al. ; Narayanan et al. ; Narayanan et al. ; Osterweil et al. ). Two alternative models have been proposed for the mGluR signaling upstream FMRP. The first one (A) proposes that the kinase ERK1/2 activation releases FMRP translational inhibition (Osterweil et al. ). The second one (B) implicates a bimodal PP2A/S6K signaling: an early dephosphorylation by PP2A (B.1) activates translation; sustained DHPG stimulation activates mTOR pathway (B.2), which suppresses PP2A activity and stimulates S6K, thus leading to FMRP phosphorylation and translational block (Narayanan et al. ; Narayanan et al. ). Furthermore, activation of group I mGluRs induces an early raise of FMRP due to protein synthesis (Antar et al. ; Ferrari et al. ; Kao et al. ) followed by a proteasome-dependent degradation of the protein (Hou et al. ; Zhao et al. ), restoring normal FMRP levels. Early events are indicated with black arrows, while late events induced by sustained stimulation are indicated by white arrows

Automatic matches of the figure's words to Homo sapiens gene names (unchecked): MTOR, NTRK2, GRM1, GRM5, MAPK1, MAPK3, CACNA1E, FMR1
